Cytoplasmic vesicle
Organism: Homo sapiens
Source: UniProt location, location

Members (589):
ABCA12, ABCA4, ABCB4, ACRBP, ACRV1, ACSBG1, ACTL7A, ACTL9, ACTRT1, ADAM10, ADAM15, ADCY8, AFTPH, AGFG1, AKAP3, AMBRA1, AMPH, ANKRD9, ANXA1, ANXA13, AOAH, AP1B1, AP1G1, AP1M1, AP1M2, AP3B1, AP3B2, APOLD1, APP, APPL1, APPL2, ARC, ARCN1, ARFGEF2, ARFGEF3, ARHGAP30, ARHGEF2, ARL14, ARRB1, ARRB2, ARRDC4, ASTL, ASTN1, ASTN2, ATG14, ATG4B, ATG9A, ATM, ATP13A2, ATP2B1
ATP6AP1, ATP6AP2, ATP6V0A1, ATP6V0B, ATP6V0C, ATP6V0D1, ATP6V0E2, ATP6V1A, ATP6V1B2, ATP6V1C1, ATP6V1D, ATP6V1E1, ATP6V1F, ATP6V1G2, ATP6V1H, ATP8A1, ATP8B3, AUP1, AZIN2, BCL2L1, BECN1, BRSK1, BSN, BTBD8, C17orf75, C5AR1, C9orf72, CABS1, CACFD1, CADPS, CALCOCO2, CALR, CAPN11, CBARP, CCDC136, CCDC198, CCDC62, CCDC88A, CD46, CD82, CDK16, CEP131, CEP290, CFAP119, CFAP65, CHGA, CHIC1, CHIC2, CIDEB, CIMAP3
CIMIP4, CLINT1, CLK3, CLN3, CLVS1, CLVS2, CNST, COMMD1, COMMD7, COMMD9, COPA, COPB1, COPB2, COPE, COPG1, COPG2, COPS4, COPS5, COPZ1, COPZ2, CORO1A, CORO7, CPA3, CPE, CPNE6, CT55, CTSL, CTSS, CYB561, DAB2, DAPK2, DBH, DBNL, DCST1, DCST2, DEFA4, DEFA5, DEFA6, DENND1A, DENND1B, DENND1C, DGKI, DIPK2A, DKKL1, DLD, DMXL2, DNAJC5, DNAJC6, DNM1, DNM1L
DNM2, DOC2A, DPP7, DUSP16, DVL1, DVL2, DYNLT4, EBP, ECE2, ECPAS, EEF1AKMT4-ECE2, ELANE, ENTPD4, EPN2, EPN3, EQTN, ESD, EXOC3L1, FAM170B, FAM209B, FAM220A, FAM3C, FAM91A1, FCHSD1, FES, FGFR1, FGFR2, FGFR3, FMNL1, FNBP1, FNBP1L, FOLR1, FTH1, FTL, FYCO1, GABARAP, GABARAPL1, GABARAPL2, GABARAPL3, GAD2, GAK, GBP6, GGNBP2, GLIPR1L1, GNAS, GOLGA1, GRAMD1A, GRIP1, GRP, HAP1
HAX1, HCRT, HEATR5B, HERC3, HEXB, HIP1, HIP1R, HTR2A, HVCN1, HYAL3, ICA1, IFT20, IFT74, IL33, IL4I1, INPP5B, IQCF1, IQSEC1, IRGM, IRGQ, IST1, ITPR1, ITPR2, ITPR3, ITSN1, IZUMO1, IZUMO3, JMY, KCNA1, KCNK1, KDELR1, KDELR2, KDELR3, KIAA1210, KIF1A, KIF21B, KLC1, KLHL12, LAMP2, LAMP5, LGALS8, LGI3, LMBRD1, LRGUK, LRRK2, LY6K, LYZL4, MAP1LC3A, MAP1LC3B, MAP1LC3B2
MAP1LC3C, MAP6, MAPK15, MAPK8IP3, MCOLN1, MCOLN3, MCTP1, MEFV, MFF, MFGE8, MORN2, MORN3, MROH2B, MTMR4, MTOR, MYH9, MYO1C, MYO1E, MYO6, MYOC, MYRIP, N4BP3, NBR1, NCOA4, NECAP1, NECAP2, NEU1, NKD2, NLRP5, NOSTRIN, NPTX1, NPY, NRBF2, NTS, OCRL, OPRL1, OPTN, OSBP2, OTOF, OVGP1, PADI6, PAM, PANK1, PATE4, PCSK1, PCSK2, PCSK4, PDCD6, PDGFRB, PEF1
PENK, PHETA1, PHETA2, PHLDA1, PI4K2A, PICALM, PIK3C2A, PIK3C3, PIK3R4, PIKFYVE, PIP4P1, PIP4P2, PKD2L1, PKDREJ, PLA2G10, PLA2G5, PLD4, PPFIA3, PRRT2, PRSS16, PRSS37, PTPN23, PTPRN, PTPRN2, PTPRS, RAB10, RAB11A, RAB11B, RAB11FIP1, RAB11FIP4, RAB11FIP5, RAB12, RAB14, RAB20, RAB22A, RAB23, RAB24, RAB25, RAB26, RAB2A, RAB2B, RAB30, RAB31, RAB32, RAB34, RAB35, RAB37, RAB38, RAB39A, RAB39B
RAB3A, RAB43, RAB5A, RAB6A, RAB6B, RAB7A, RAB7B, RAB8A, RAB8B, RAB9A, RAB9B, RABAC1, RABEP1, RABGAP1L, RACGAP1, RCBTB2, REEP6, RESP18, RGL4, RILP, RIN3, RINL, RNASEK, RND2, RNF112, RNF216, ROGDI, RPH3A, RPH3AL, RUBCNL, RUFY4, RUSC1, SCAMP5, SCAP, SCG3, SCGN, SCIMP, SCNN1A, SCYL2, SEC13, SEC23A, SEC23B, SEC23IP, SEC24A, SEC24B, SEC24C, SEC24D, SEC31A, SEC31B, SEMA4C
SEPTIN14, SEPTIN4, SEPTIN8, SERPINI1, SFTA2, SGK3, SH3BP4, SH3GLB1, SIGMAR1, SLA2, SLC15A2, SLC17A5, SLC17A6, SLC17A7, SLC17A8, SLC17A9, SLC18A1, SLC18A2, SLC18A3, SLC18B1, SLC30A2, SLC30A3, SLC30A5, SLC30A7, SLC30A8, SLC35D3, SLC35F1, SLC35G2, SLC48A1, SLC4A8, SLC5A7, SLC6A17, SLC9A8, SLC9A9, SLC9B2, SNAP29, SNAPIN, SNTB2, SNX3, SNX6, SNX9, SOCS1, SORL1, SPACA1, SPACA3, SPACA4, SPACA6, SPACA7, SPACA9, SPACDR
SPAG17, SPAG8, SPATA1, SPATA16, SPESP1, SPINK2, SPRED2, SPRR2A, SPX, SQSTM1, SREBF1, SREBF2, SRGAP2, SSH2, STING1, STOM, STOML1, STS, STX17, STX1A, STXBP5, SV2A, SV2B, SV2C, SVOP, SYBU, SYN1, SYN3, SYNGR1, SYNGR2, SYNGR3, SYNPR, SYNRG, SYP, SYT1, SYT10, SYT11, SYT12, SYT2, SYT3, SYT4, SYT5, SYT6, SYT7, SYT8, SYT9, SYTL4, TAX1BP1, TBC1D17, TBC1D2
TBC1D21, TBC1D23, TBC1D25, TBC1D5, TBC1D7, TCP11, TECPR1, TEKT3, TEPSIN, TEX101, TEX22, TEX264, TH, TICAM1, TLR1, TLR2, TLR6, TLR7, TLR9, TM9SF1, TMED10, TMED2, TMED3, TMED7, TMEM150B, TMEM163, TMEM184A, TMEM198, TMEM210, TMEM225, TMEM230, TMEM30A, TMEM35A, TMEM74, TMEM95, TMPRSS12, TNK2, TOR1A, TP53INP1, TP53INP2, TPRG1L, TRAF7, TRIM14, TRIM21, TRIM36, TRIM9, TRPM2, TSSK1B, TSSK4, TTC5
UBQLN1, UBQLN2, UBQLN4, UNC93B1, UQCC1, USP6NL, UVRAG, VAMP1, VAMP2, VAMP7, VEZT, VGF, VIPAS39, VMA12, VMA21, VMA22, VPS11, VPS13A, VPS13B, VPS16, VPS18, VPS33A, VPS33B, VPS41, VTI1A, WASH2P, WASH3P, WASHC1, WDR11, WDR72, WDR81, WFS1, WIPF1, WIPI1, YIPF5, ZFYVE21, ZNRF1, ZPBP, ZPBP2